# RNF2
Organism: Homo sapiens

Complexes listed under this subunit:
CBX7 x2, RNF2 x2 [PDB; PDB:3gs2]
RYBP x6, RNF2 x6 [PDB; PDB:3ixs]
BMI1, RNF2 [PDB; PDB:7nd1, PDB:2h0d]
BCOR: RING1, BCOR, KDM2B, RNF2, PCGF1 [SPIKE]
DCAF7, RING1, PCGF3, PCGF5, YAF2, RYBP, AUTS2, RNF2, FBRS [KEGG-MEDICUS]
Polycomb repressive complex 1: BMI1, PCGF2, PHC1, CBX2, PHC2, RNF2 [SIGNOR]
hPRC1L complex: BMI1, RING1, PHC2, RNF2 [CORUM, Compleat, SPIKE; PMID 15386022]
HT_DM_Cluster554: CBX4, CBX6, CBX7, RING1, CBX2, RNF2, CBX8 [Compleat; PMID 22036573]
E2F6.com-1: E2F6, MAX, RING1, CBX3, TFDP1, MGA, YAF2, EHMT2, RNF2, PCGF6, EHMT1, L3MBTL1 [Compleat; PMID 12004135]
PRC1 complex: CBX4, CBX7, BMI1, PCGF2, PHC1, RING1, CBX2, PHC2, PHC3, RNF2, PCGF6, CBX8 [Compleat; PMID 19636380, 12167701]
E2F-6 complex: E2F6, GJB3, MAX, RING1, TFDP1, MGA, YAF2, L3MBTL2, EHMT2, RNF2, PCGF6, EHMT1 [CORUM, Compleat; PMID 12004135]
Non-canonical polycomb repressive complex 1.4, RNF2-YAF2 variant: BMI1, YAF2, RNF2 [ComplexPortal; PMID 22325352, 14755292, 33202645]
Non-canonical polycomb repressive complex 1.2, RNF2-RYBP variant: PCGF2, RYBP, RNF2 [ComplexPortal; PMID 22325352, 14755292, 33202645]
Non-canonical polycomb repressive complex 1.2, RNF2-YAF2 variant: PCGF2, YAF2, RNF2 [ComplexPortal; PMID 22325352, 14755292, 33202645]
Non-canonical polycomb repressive complex 1.4, RNF2-RYBP variant: BMI1, RYBP, RNF2 [ComplexPortal; PMID 22325352, 14755292, 33202645; PDB:3IXS]
Polycomb repressive complex 1, RING2-PCGF2-CBX2-PHC1 variant: PCGF2, PHC1, CBX2, RNF2 [ComplexPortal; PMID 22325352, 34009336, 28087428, 14755292, 34680880]
Polycomb repressive complex 1, RING2-PCGF2-CBX2-PHC3 variant: PCGF2, CBX2, PHC3, RNF2 [ComplexPortal; PMID 22325352, 34009336, 28087428, 14755292, 34680880]
Polycomb repressive complex 1, RING2-PCGF2-CBX2-PHC2 variant: PCGF2, CBX2, PHC2, RNF2 [ComplexPortal; PMID 22325352, 34009336, 28087428, 14755292, 34680880]
Polycomb repressive complex 1, RING2-PCGF2-CBX4-PHC3 variant: CBX4, PCGF2, PHC3, RNF2 [ComplexPortal; PMID 26711500, 22325352, 34009336, 28087428, 14755292, 34680880]
Polycomb repressive complex 1, RING2-PCGF2-CBX8-PHC1 variant: PCGF2, PHC1, RNF2, CBX8 [ComplexPortal; PMID 34009336, 28087428, 14755292, 34592789, 33202645, 34680880]
Polycomb repressive complex 1, RING2-PCGF2-CBX4-PHC2 variant: CBX4, PCGF2, PHC2, RNF2 [ComplexPortal; PMID 26711500, 22325352, 34009336, 28087428, 14755292, 34680880]
Polycomb repressive complex 1, RING2-PCGF2-CBX4-PHC1 variant: CBX4, PCGF2, PHC1, RNF2 [ComplexPortal; PMID 26711500, 22325352, 34009336, 28087428, 14755292, 34680880]
Polycomb repressive complex 1, RING2-PCGF2-CBX6-PHC3 variant: CBX6, PCGF2, PHC3, RNF2 [ComplexPortal; PMID 26711500, 22325352, 34009336, 28087428, 14755292, 34680880]
Polycomb repressive complex 1, RING2-PCGF2-CBX8-PHC2 variant: PCGF2, PHC2, RNF2, CBX8 [ComplexPortal; PMID 34009336, 28087428, 14755292, 34592789, 33202645, 34680880]
Polycomb repressive complex 1, RING2-PCGF2-CBX8-PHC3 variant: PCGF2, PHC3, RNF2, CBX8 [ComplexPortal; PMID 34009336, 28087428, 14755292, 34592789, 33202645, 34680880]
Polycomb repressive complex 1, RING2-PCGF4-CBX2-PHC3 variant: BMI1, CBX2, PHC3, RNF2 [ComplexPortal; PMID 22325352, 34009336, 28087428, 14755292, 34680880; PDB:2H0D, PDB:7ND1]
Polycomb repressive complex 1, RING2-PCGF4-CBX2-PHC2 variant: BMI1, CBX2, PHC2, RNF2 [ComplexPortal; PMID 22325352, 34009336, 28087428, 14755292, 34680880; PDB:2H0D, PDB:7ND1]
Polycomb repressive complex 1, RING2-PCGF4-CBX2-PHC1 variant: BMI1, PHC1, CBX2, RNF2 [ComplexPortal; PMID 22325352, 34009336, 28087428, 14755292, 34680880; PDB:2H0D, PDB:7ND1]
Polycomb repressive complex 1, RING2-PCGF2-CBX6-PHC2 variant: CBX6, PCGF2, PHC2, RNF2 [ComplexPortal; PMID 33202645, 26711500, 34009336, 28087428, 14755292, 29089522, 34680880]
Polycomb repressive complex 1, RING2-PCGF2-CBX6-PHC1 variant: CBX6, PCGF2, PHC1, RNF2 [ComplexPortal; PMID 33202645, 26711500, 34009336, 28087428, 14755292, 29089522, 34680880]
Polycomb repressive complex 1, RING2-PCGF2-CBX7-PHC2 variant: CBX7, PCGF2, PHC2, RNF2 [ComplexPortal; PMID 20696397, 34009336, 14755292, 34659360, 33202645, 34680880; PDB:3GS2]
Polycomb repressive complex 1, RING2-PCGF4-CBX4-PHC2 variant: CBX4, BMI1, PHC2, RNF2 [ComplexPortal; PMID 26711500, 22325352, 34009336, 28087428, 14755292, 34680880; PDB:7ND1, PDB:2H0D]
Polycomb repressive complex 1, RING2-PCGF4-CBX6-PHC3 variant: CBX6, BMI1, PHC3, RNF2 [ComplexPortal; PMID 33202645, 26711500, 28087428, 14755292, 29089522, 34680880; PDB:2H0D, PDB:7ND1]
Polycomb repressive complex 1, RING2-PCGF4-CBX8-PHC1 variant: BMI1, PHC1, RNF2, CBX8 [ComplexPortal; PMID 34009336, 28087428, 14755292, 34592789, 33202645, 34680880; PDB:2H0D, PDB:7ND1]
Polycomb repressive complex 1, RING2-PCGF4-CBX4-PHC3 variant: CBX4, BMI1, PHC3, RNF2 [ComplexPortal; PMID 26711500, 22325352, 34009336, 28087428, 14755292, 34680880; PDB:2H0D, PDB:7ND1]
Polycomb repressive complex 1, RING2-PCGF4-CBX7-PHC2 variant: CBX7, BMI1, PHC2, RNF2 [ComplexPortal; PMID 34009336, 14755292, 34659360, 33202645, 34680880; PDB:2H0D, PDB:7ND1, PDB:3GS2]
Polycomb repressive complex 1, RING2-PCGF4-CBX8-PHC2 variant: BMI1, PHC2, RNF2, CBX8 [ComplexPortal; PMID 34009336, 28087428, 14755292, 34592789, 33202645, 34680880; PDB:2H0D, PDB:7ND1]
Polycomb repressive complex 1, RING2-PCGF4-CBX4-PHC1 variant: CBX4, BMI1, PHC1, RNF2 [ComplexPortal; PMID 26711500, 22325352, 34009336, 28087428, 14755292, 34680880; PDB:2H0D, PDB:7ND1]
Polycomb repressive complex 1, RING2-PCGF4-CBX8-PHC3 variant: BMI1, PHC3, RNF2, CBX8 [ComplexPortal; PMID 34009336, 28087428, 14755292, 34592789, 33202645, 34680880; PDB:2H0D, PDB:7ND1]
Polycomb repressive complex 1, RING2-PCGF2-CBX7-PHC1 variant: CBX7, PCGF2, PHC1, RNF2 [ComplexPortal; PMID 20696397, 34009336, 28087428, 14755292, 34659360, 33202645, 34680880; PDB:3GS2]
Polycomb repressive complex 1, RING2-PCGF2-CBX7-PHC3 variant: CBX7, PCGF2, PHC3, RNF2 [ComplexPortal; PMID 20696397, 34009336, 28087428, 14755292, 34659360, 33202645, 34680880; PDB:3GS2]
Polycomb repressive complex 1, RING2-PCGF4-CBX6-PHC2 variant: CBX6, BMI1, PHC2, RNF2 [ComplexPortal; PMID 33202645, 26711500, 34009336, 28087428, 14755292, 29089522, 34680880; PDB:2H0D, PDB:7ND1]
Polycomb repressive complex 1, RING2-PCGF4-CBX7-PHC3 variant: CBX7, BMI1, PHC3, RNF2 [ComplexPortal; PMID 34009336, 28087428, 14755292, 34659360, 33202645, 34680880; PDB:2H0D, PDB:7ND1, PDB:3GS2]
Polycomb repressive complex 1, RING2-PCGF4-CBX7-PHC1 variant: CBX7, BMI1, PHC1, RNF2 [ComplexPortal; PMID 34009336, 28087428, 14755292, 34659360, 33202645, 34680880; PDB:2H0D, PDB:7ND1, PDB:3GS2]
Polycomb repressive complex 1, RING2-PCGF4-CBX6-PHC1 variant: CBX6, BMI1, PHC1, RNF2 [ComplexPortal; PMID 33202645, 26711500, 34009336, 28087428, 14755292, 29089522, 34680880; PDB:2H0D, PDB:7ND1]